kamebakaurin
Homo sapiens, Comparative Toxicogenomics Database, MeSH C047382

Interactions in context:
- kamebakaurin inhibits the reaction [TNF protein results in increased expression of BCL2A1 protein] (PMID 11877450)
- kamebakaurin inhibits the reaction [TNF protein results in increased expression of BIRC2 protein] (PMID 11877450)
- kamebakaurin inhibits the reaction [TNF protein results in increased expression of BIRC3 protein] (PMID 11877450)
- kamebakaurin promotes the reaction [TNF protein results in increased activity of CASP8 protein] (PMID 11877450)
- kamebakaurin binds to and results in decreased activity of NFKB1 protein (PMID 11877450)
